MNXR205696: reaction in the MetaNetX namespace

Reaction: 5-diphospho-1D-myo-inositol 1,2,3,4,6-pentakisphosphate + ATP = 5,6-bis(diphospho)-1D-myo-inositol tetrakisphosphate + diphosphate + ADP
Not balanced or not checked.
Compounds:
- 5-diphospho-1D-myo-inositol 1,2,3,4,6-pentakisphosphate (MNXM1102135; chebi:58628), C6H6O27P7, charge -13, SMILES O=P([O-])([O-])O[C@H]1[C@@H](OP(=O)([O-])[O-])[C@H](OP(=O)([O-])[O-])[C@@H](OP(=O)([O-])OP(=O)([O-])[O-])[C@H](OP(=O)([O-])[O-])[C@H]1OP(=O)([O-])[O-]
- ATP (MNXM3; chebi:30616), C10H12N5O13P3, charge -4, SMILES NC1=NC=NC2=C1N=CN2[C@@H]1O[C@H](COP(=O)([O-])OP(=O)([O-])OP(=O)([O-])[O-])[C@@H](O)[C@H]1O
- 5,6-bis(diphospho)-1D-myo-inositol tetrakisphosphate (MNXM1105800; chebi:52965), C6H20O30P8, charge 0, SMILES O=P(O)(O)O[C@@H]1[C@H](OP(=O)(O)O)[C@@H](OP(=O)(O)O)[C@H](OP(=O)(O)OP(=O)(O)O)[C@@H](OP(=O)(O)OP(=O)(O)O)[C@@H]1OP(=O)(O)O
- diphosphate (MNXM11; chebi:33019), HO7P2, charge -3, SMILES [H]OP(=O)([O-])OP(=O)([O-])[O-]
- ADP (MNXM40333; chebi:456216), C10H12N5O10P2, charge -3, SMILES NC1=NC=NC2=C1N=CN2[C@@H]1O[C@H](COP(=O)([O-])OP(=O)([O-])[O-])[C@@H](O)[C@H]1O

The same reaction in each source database:
- VMH HMR_7656: ATP + 5-Diphosphoinositol pentakisphosphate => h + ADP + Diphosphate + Diphosphoinositol tetrakisphosphate
